GFI1: innate immunity interactions
Curated in InnateDB. Organism: Homo sapiens.

CD81 interacts with GFI1 (physical association). two hybrid, PMID 19506020
CDKN1A interacts with GFI1 (transcriptional regulation; CDKN1A dna). chromatin immunoprecipitation assay, epithelial cell, cervical cancer cell line, PMID 16287849
Complex of 3 interactors (physical association). anti tag coimmunoprecipitation, fibroblast, embryonic fibroblast cell line, PMID 19506020
Complex of 3 interactors (physical association). coimmunoprecipitation, epithelial cell, cervical cancer cell line, PMID 16287849
E2F5 interacts with GFI1 (physical association; E2F5 dna). chromatin immunoprecipitation assay, epithelial cell, cervical cancer cell line, PMID 16287849
EHMT2 interacts with GFI1 (physical association). affinity chromatography technology, PMID 16287849; coimmunoprecipitation, epithelial cell, cervical cancer cell line, PMID 16287849
EIF3D interacts with GFI1 (physical association). two hybrid, PMID 19506020
EPB42 interacts with GFI1 (physical association). two hybrid, PMID 19506020
ETS2 interacts with GFI1 (physical association; ETS2 dna). chromatin immunoprecipitation assay, epithelial cell, cervical cancer cell line, PMID 16287849
FBN2 interacts with GFI1 (physical association). two hybrid, PMID 19506020
GATA3 interacts with GFI1 (physical association; GFI1 dna). chromatin immunoprecipitation assay, T-helper 1 cell, peripheral blood, PMID 23232398
GFI1 interacts with Cdkn1a (physical association; Cdkn1a dna). chromatin immunoprecipitation assay, fibroblast, embryonic fibroblast cell line, PMID 19506020
GFI1 interacts with HDAC1 (physical association). affinity chromatography technology, PMID 16287849; coimmunoprecipitation, epithelial cell, cervical cancer cell line, PMID 16287849
GFI1 interacts with MYB (physical association; GFI1 dna). chromatin immunoprecipitation assay, monocyte, histiocytic lymphoma cell, PMID 24121275
GFI1 interacts with N4BP2L2 (physical association). two hybrid, PMID 19506020
GFI1 interacts with RELA (physical association). coimmunoprecipitation, monocyte, peripheral blood, PMID 20547752; affinity chromatography technology, PMID 20547752
GUCY1B3 interacts with GFI1 (physical association; GUCY1B3 dna). unspecified method, PMID 14504408; affinity chromatography technology, neuroblastoma cell line, PMID 14504408
HMGB2 interacts with GFI1 (physical association). two hybrid, PMID 19506020
IPO8 interacts with GFI1 (physical association). two hybrid, PMID 19506020
MYC interacts with GFI1 (physical association). chromatin immunoprecipitation assay, epithelial cell, cervical cancer cell line, PMID 16287849
PCBP1 interacts with GFI1 (physical association). two hybrid, PMID 19506020
PCNA interacts with GFI1 (physical association). two hybrid, PMID 19506020
PIAS4 interacts with GFI1 (physical association). two hybrid, PMID 19506020
PRDM5 interacts with GFI1 (physical association). two hybrid, PMID 19506020; affinity chromatography technology, PMID 17636019
RPS20 interacts with GFI1 (physical association). two hybrid, PMID 19506020
SDHB interacts with GFI1 (physical association). two hybrid, PMID 19506020
SNRPD1 interacts with GFI1 (physical association). two hybrid, PMID 19506020
SYTL1 interacts with GFI1 (physical association). two hybrid, PMID 19506020
TBX21 interacts with GFI1 (physical association; GFI1 dna). chromatin immunoprecipitation assay, T-helper 1 cell, peripheral blood, PMID 23232398
TIMM50 interacts with GFI1 (physical association). two hybrid, PMID 19506020
TTN interacts with GFI1 (physical association). two hybrid, PMID 19506020
UBE2I interacts with GFI1 (physical association). two hybrid, PMID 19506020
ZSCAN22 interacts with GFI1 (physical association). two hybrid, PMID 19506020
ZXDC interacts with GFI1 (physical association). two hybrid, PMID 19506020